Ortholog: bridge-like lipid transfer protein family member 2
KEGG ortholog K27918
Symbol: BLTP2, HOB

[Functional classification]
KEGG Orthology (KO) > Brite Hierarchies > Protein families: signaling and cellular processes > Cilium and associated proteins
Cilium and associated proteins > Primary cilia and associated proteins > Other primary cilia associated proteins

[Genes in model organisms]
Homo sapiens (human): BLTP2
Mus musculus (house mouse): Bltp2
Drosophila melanogaster (fruit fly): hob
Caenorhabditis elegans (nematode): bltp-2
Rattus norvegicus (rat): Bltp2

[References]
Parolek J and Burd CG. Bridge-like lipid transfer protein family member 2 suppresses ciliogenesis. Mol Biol Cell 35:br11 (2024) doi:10.1091/mbc.E24-02-0065
Neuman SD et al. The Hob proteins are novel and conserved lipid-binding proteins at ER-PM contact sites. J Cell Sci 135:271892 (2022) doi:10.1242/jcs.259086
